Nonaketamide tricyclic intermediate (cpd19560) in ModelSEED biochemistry

formula C19H13NO6RS, charge -1; SMILES *SC(=O)Cc1cc2cc3cccc(O)c3c([O-])c2c(O)c1C(=O)CC(N)=O

KEGG C18294

Formed in:
- Nonaketamide monocyclic intermediate <=> Nonaketamide tricyclic intermediate (rxn16050)
Consumed in:
- Nonaketamide tricyclic intermediate <=> Pretetramid (rxn16058)